Regulon: GalR regulon
Organism: Haemophilus influenzae Rd KW20
Source: RegPrecise 3
Regulator type: Transcription factor
Regulation mode: repressor
Size: 7 genes in 3 operons
Method: comparative genomics reconstruction; positions are relative to the first gene's start codon
Biological process: Galactose utilization
Effector: Galactose
Regulator family: LacI
Regulator locus tag: HI0821
Regulog: GalR - Pasteurellales

Regulated operons:
- galR. Site: CAATGTAAACGATTACATTA at -188 (score 5.9). Genes: galR (HI0821): Transcriptional regulator for galactose utilization, LacI family.
- galT-galK-galM. Site: TAATGTAATCGTTTACATTG at -39 (score 6.2). Genes: galT (HI0820): Galactose-1-phosphate uridylyltransferase (EC 2.7.7.10); galK (HI0819): Galactokinase (EC 2.7.1.6); galM (HI0818): Aldose 1-epimerase (EC 5.1.3.3).
- mglB-mglA-mglC. Site: TTATGTAATCATTTTCATTT at -113 (score 6.1). Genes: mglB (HI0822): Galactose/methyl galactoside ABC transport system, D-galactose-binding periplasmic protein MglB (TC 3.A.1.2.3); mglA (HI0823): Galactose/methyl galactoside ABC transport system, ATP-binding protein MglA (EC 3.6.3.17); mglC (HI0824): Galactose/methyl galactoside ABC transporter, permease protein mglC (TC 3.A.1.2.3).
